Regulated entity: SQLE
Type: protein
Organism: Homo sapiens
Identifier: Q14534
Protein name: Squalene monooxygenase

Curated causal relations that act on it:
1. SREBF2 (Sterol regulatory element-binding protein 2) increases the expression of SQLE by transcriptional regulation.
  Evidence (PMID 31848472; Homo sapiens, liver): The processed SREBP2, designated nuclear SREBP2 (nSREBP2), then enters the nucleus as a homodimer, binds to the sterol regulatory element (SRE) sequence in the promoters of target genes, including HMGCR and SQLE (encoding squalene monooxygenase), and upregulates their transcription